Source: MiMeDB, the Microbial Metabolites Database

Reactions (main precursor => main product)
L-Carnitine => 4-Trimethylammoniobutanoic acid; enzyme: L-carnitine CoA-transferase; found in 1 microbe, among them Escherichia coli; source PathBank
Acetoacetic acid => Acetic acid; enzyme: Acetate CoA-transferase subunit alpha; found in 1 microbe, among them Escherichia coli; source PathBank
Acetic acid => Acetyl-CoA; enzyme: Acetate CoA-transferase YdiF; found in 6 microbes, among them Escherichia coli, Haemophilus influenzae; source RHEA

Reaction type: Transfer of CoA moiety